Reaction: H2O + Geranylgeranyl diphosphate <-> Phosphate + Geranylgeranyl phosphate (SABIO-RK)

Homo sapiens: lipid-phosphate phosphatase (EC 3.1.3.76), EPHX2 (P34913). Source: Lysophosphatidic acids are new substrates for the phosphatase domain of soluble epoxide hydrolase (PMID 22217705).
  - H2O + Geranylgeranyl diphosphate => Phosphate + Geranylgeranyl phosphate; cofactor Mg2+; rate law Michaelis-Menten; recombinant; pH 7, 37 °C; Vmax 1.688e-06 ± 1.9e-07 mol s^-1 g^-1, Km(Geranylgeranyl diphosphate) 2.09e-05 ± 5.7e-06 M, Vmax/Km(Geranylgeranyl diphosphate) 0.08 l g^-1 s^-1, concentration(Geranylgeranyl diphosphate) 1e-06 to 8e-05 M, concentration(Mg2+) 0.001 M